Trans-cinnamate biosynthesis in Lithospermum erythrorhizon (Purple gromwell) (Lithospermum officinale var. erythrorhizon)

Class: Phenylpropanoid metabolism

Sub-pathway: trans-cinnamate from L-phenylalanine
Step 1 of 1: Phenylalanine ammonia-lyase 1, UniProt O49835, EC 4.3.1.24
  L-phenylalanine = (E)-cinnamate + NH4(+) [RHEA:21384]
  Location: Cytoplasm
  Evidence for the pathway: curator inference
Step 1 of 1: Phenylalanine ammonia-lyase 2, UniProt O49836, EC 4.3.1.24
  L-phenylalanine = (E)-cinnamate + NH4(+) [RHEA:21384]
  Location: Cytoplasm
  Function: This is a key enzyme of plant metabolism catalyzing the first reaction in the biosynthesis from L-phenylalanine of a wide variety of natural products based on the phenylpropane skeleton.
  Evidence for the pathway: curator inference
